Diimine
KEGG compound C05360

Properties:
* Formula: N2H2
* Exact mass: 30.0218
* Mol weight: 30.03

Reactions:
* Nitrogen + 2 e- + 2 H+ <=> Diimine (R02802, EC 1.18.6.1)
* Diimine + 2 e- + 2 H+ <=> Hydrazine (R04782, EC 1.18.6.1)
* Isoniazid + Hydrogen peroxide <=> Isonicotinoyl radical + Diimine + 2 H2O (R11906, EC 1.11.1.21, 1.11.2.2)

Cross-references:
* PubChem: 7737
* ChEBI: 30096
